Coenzyme A biosynthesis in Cupriavidus taiwanensis (strain DSM 17343 / BCRC 17206 / CCUG 44338 / CIP 107171 / LMG 19424 / R1) (Ralstonia taiwanensis (strain LMG 19424))

Class: Cofactor biosynthesis

Sub-pathway: CoA from (R)-pantothenate
Step 1 of 5: Type III pantothenate kinase, gene coaX (RALTA_A0078), UniProt B2AG52, EC 2.7.1.33
  (R)-pantothenate + ATP = (R)-4'-phosphopantothenate + ADP + H(+) [RHEA:16373]
  Cofactors: NH4(+), K(+)
  Location: Cytoplasm
  Function: Catalyzes the phosphorylation of pantothenate (Pan), the first step in CoA biosynthesis.
  Evidence for the pathway: by sequence model
Step 4 of 5: Phosphopantetheine adenylyltransferase, gene coaD (RALTA_A0312), UniProt B2AGT3, EC 2.7.7.3
  (R)-4'-phosphopantetheine + ATP + H(+) = 3'-dephospho-CoA + diphosphate [RHEA:19801]
  Cofactors: Mg(2+)
  Location: Cytoplasm
  Function: Reversibly transfers an adenylyl group from ATP to 4'-phosphopantetheine, yielding dephospho-CoA (dPCoA) and pyrophosphate.
  Evidence for the pathway: by sequence model
